PWWP2B (PWWP domain containing 2B)
Signalling relations curated in SPIKE. Organism: Homo sapiens.

Upstream: ATM regulates (effect not stated) PWWP2B by phosphorylation [Matsuoka 2007, PMID 17525332]